MNXR168464: reaction in the MetaNetX namespace

Reaction: hexadecanyl dodecanoate (MNXM107551) + CoA (MNXM727276) = dodecanoyl-CoA (MNXM1092909) + hexadecan-1-ol (MNXM1370881)
Mass and charge balanced.

The same reaction in each source database:
- Rhea 44136: hexadecan-1-ol + dodecanoyl-CoA = hexadecyl dodecanoate + CoA
